Candidate Homo sapiens genes, from OCR of the figure and alias matching: VEGFA, GLI1, PTCH1, SHH, ERCC1, ABCG2, CCND1, CCNB1, MTOR, CXCR4, STAT3, ICAM1, CDC25C, CDC27, BAX, EGR1, EGFR

Caption: Cancer pathway targets affected by curcumin. When the listed targets have multiple contributions to tumorigenesis (e.g., NF-κB), they are only placed under one category. Figure modified∗ from Davis et al. 2003 []. ∗As permitted by Creative Commons Attribution-NonCommercial-Share Alike 3.0 license and BJC OPEN initiative. ABCG2: ATP-binding cassette subfamily G member 2; AKT: protein kinase B; AP-1: activator protein 1; BAK: Bcl-2 homologous antagonist/killer; BAX: Bcl-2-like protein 4; Bcl-2: B-cell lymphoma 2; Bcl-xL: B-cell lymphoma-extra large; caspase: cysteine-aspartic protease; CD105: endoglin; CD31: platelet endothelial cell adhesion molecule (PECAM-1); CDC: cell division cycle; CDK: cyclin-dependent kinase; CDKI: cyclin-dependent kinase inhibitor; CHK1: checkpoint kinase 1; c-Myc: v-Myc avian myelocytomatosis viral oncogene homolog; COX-2: prostaglandin-endoperoxide synthase 2; CXCR-4: C-X-C chemokine receptor type 4; EGFR: epidermal growth factor receptor; EGR-1: early growth response protein 1; ERCC-1: excision repair cross-complementation group 1; ERK: extracellular signal-regulated kinases; FGF: fibroblast growth factor; GLI1: GLI family zinc finger 1; HDAC: histone deacetylases; HIF1A: hypoxia inducible factor 1, alpha subunit; hTERT: telomerase reverse transcriptase; ICAM-1: intercellular adhesion molecule 1; IL: interleukin; JAK: Janus kinase; JNK: c-Jun N-terminal kinase; MAPK: mitogen-activated protein kinases; MMP: matrix metalloproteinases; MRP: multidrug resistance protein; mTOR: mechanistic target of rapamycin; NF-κB: nuclear factor kappa-light-chain-enhancer of activated B cells; Nrf2: nuclear factor (erythroid-derived 2) like 2; PI3K: phosphatidylinositol-4,5-bisphosphate 3-kinase; PTCH1: patched 1; SAC: spindle assembly checkpoint; SHH: sonic hedgehog; Snail: zinc finger protein SNAI1; STAT-3: signal transducer and activator of transcription 3; TIMP: tissue inhibitors of metalloproteinases; TNF: tumor necrosis factor; uPA: urokinase; VEGF: vascular endothelial growth factor.
Paper: Therapeutic Potential of Curcumin for the Treatment of Brain Tumors. Neil V. Klinger, et al. Oxid Med Cell Longev. 2016;2016:9324085. PMC5078657, Figure 2
Pathway figure: Cancer pathway targets affected by curcumin
